Goffin2010_L_plantarum_Metabolism (BioModels MODEL1011090000): Exchange and demand reactions
Organism: Lactiplantibacillus plantarum
113 reactions.

Boundary reactions, extra_organism, leaves the system: 2 Aminoethyl phosphonate; L 2 hydroxyisocaproate; 2 methyl butanoic acid; 2 Methylbutanal; 2 methylbutanol; 2 methylpropanoic acid; 2 methylpropanal; 2 methylpropanol; R 3 4 Hydroxyphenyl lactate; 3 methylbutanoic acid; 3 methylbutanal; 3 methylbutanol; 4 Aminobutanoate; Acetate; Acetaldehyde; N Acetyl D galactosamine; N Acetyl D glucosamine; R Acetoin; L Arabinose; L Arginine; L Aspartate; Benzaldehyde; cellobiose; Choline; CO2; Cytosine; Deoxycytidine; Dihydroxyacetone; Diacetyl; Deoxyribose; Ethanol; Folate; Formate; L Fucose; Galactitol; D Gluconate; Glycine betaine; Glycerol; Glycolate; glycogen; Histamine; Hypoxanthine; imidazole lactate; Indolelactate; D Lactate; L Lactate; Melibiose; L Methionine; Methional; Ammonium; Phenylacetaldehyde; Phenylethyl alcohol; Phenol; Phenyl lactate; Putrescine; Pyruvate; D Ribose; Sulfate; Spermidine; Succinate; Trehalose.

Boundary reactions, extra_organism, enters the system: 4 Aminobenzoate; L Alanine; Biotin; Citrate; L Cysteine; D Glucose; L Glutamate; Glycine; L Histidine; L Isoleucine; L Leucine; L Lysine; Orotate; L Phenylalanine; Pyridoxamine; Pyridoxine; L Serine; Thiamin; L Threonine; L Tryptophan; L Tyrosine; L Valine.

Boundary reactions, extra_organism, both ways: Adenine; Guanine; H2O; H; Inosine; Mn2; Sodium; Nicotinate; Phosphate; R Pantothenate; L Proline; Riboflavin; Thymidine; Uracil; Xanthine.

Boundary reactions, extra_organism, closed by default: L Asparagine; R R 2 3 Butanediol; D Fructose; L Glutamine; Lactose; L Malate; Maltose; D Mannose; D Mannitol; Nitrite; Nitrate; O2; D Sorbitol; Sucrose.

Boundary reactions, cytosol, leaves the system: 4 hydroxy 5 methyl 3 2H furanone.